N-acetylmethionine
Danio rerio, Comparative Toxicogenomics Database, MeSH C006379

Effects on cell and tissue processes:
- [[Cadmium co-treated with [Polypropylenes results in increased abundance of Microplastics]] affects metabolic process] which results in decreased abundance of N-acetylmethionine, in Intestines (PMID 39288879)
- [[Cadmium co-treated with [Polyvinyl Chloride results in increased abundance of Microplastics]] affects metabolic process] which results in decreased abundance of N-acetylmethionine, in Intestines (PMID 39288879)
- [[Polyvinyl Chloride results in increased abundance of Microplastics] which affects metabolic process] which results in decreased abundance of N-acetylmethionine, in Intestines (PMID 39288879)
